Differential Gene Expression in Liver Tissues of Streptozotocin-Induced Diabetic Rats in Response to Resveratrol Treatment
Differential Gene Expression in Liver Tissues of Streptozotocin-Induced Diabetic Rats in Response to Resveratrol Treatment. Gökhan Sadi, et al. PLoS One. 2015;10(4):e0124968. PMC4408020, F3

Yellow color in the pathway components indicates a general up-regulation of xenobiotic metabolism with diabetes.
